MNXR194750: ferredoxin--NADP(+) reductase

Reaction: Ferredoxin-NADP+ reductase + adenosine 2',5'-bisphosphate = Enzyme-ligand complex
Not balanced or not checked.
Compounds:
- Ferredoxin-NADP+ reductase (MNXM1137184; sabiorkM:31411)
- adenosine 2',5'-bisphosphate (MNXM40270; chebi:194156), C10H11N5O10P2, charge -4, SMILES NC1=NC=NC2=C1N=CN2[C@@H]1O[C@H](COP(=O)([O-])[O-])[C@@H](O)[C@H]1OP(=O)([O-])[O-]
- Enzyme-ligand complex (MNXM162296; sabiorkM:29030)
EC numbers: 1.18.1.2 (ferredoxin--NADP(+) reductase)

The same reaction in each source database:
- SABIO-RK 15284: Adenosine 2',5'-bisphosphate + Ferredoxin-NADP+ reductase = Enzyme-ligand complex
